Organism: Latilactobacillus sakei subsp. sakei (strain 23K) (Lactobacillus sakei subsp. sakei)

Sub-pathway: 7,8-dihydroneopterin triphosphate from GTP
Step 1 of 1: GTP cyclohydrolase 1, gene folE (LCA_1100), UniProt Q38WN0, EC 3.5.4.16
  GTP + H2O = 7,8-dihydroneopterin 3'-triphosphate + formate + H(+) [RHEA:17473]
  Evidence for the pathway: by sequence model

Pathway: 7,8-dihydroneopterin triphosphate biosynthesis (cofactor biosynthesis) in Latilactobacillus sakei subsp. sakei (strain 23K) (Lactobacillus sakei subsp. sakei).
